# Dextromethorphan hydrobromide and quinidine sulfate
KEGG drug D10208
Also called: Nuedexta (TN)

## Properties
Component: Dextromethorphan hydrobromide hydrate, Quinidine sulfate hydrate

## Classification
Anatomical Therapeutic Chemical (ATC) classification > N NERVOUS SYSTEM > N07 OTHER NERVOUS SYSTEM DRUGS > N07X OTHER NERVOUS SYSTEM DRUGS > N07XX Other nervous system drugs > N07XX59 Dextromethorphan, combinations
USP drug classification > Central Nervous System Agents > Central Nervous System Agents, Other > Dextromethorphan Hydrobromide/ Quinidine Sulfate
Pharmacogenomic biomarkers [br08341.html] > Polymorphisms and mutations affecting drug response

## Comment
Treatment of pseudobulbar affect (PBA)
ATC code: N07XX59
Product: D10208<US>

## Cross-references
PubChem: 163312239
